MNXR205174: reaction in the MetaNetX namespace

Reaction: N-acylsphingosine + phosphate = ceramide 1-phosphate(2-) + H2O
Not balanced or not checked.
Compounds:
- N-acylsphingosine (MNXM1563937; vmhM:crm_hs), C19H36NO3*, charge 0, SMILES [*]C(=O)N[C@@H](CO)[C@H](O)/C=C/CCCCCCCCCCCCC
- phosphate (MNXM9; chebi:43474), HO4P, charge -2, SMILES [H]OP(=O)([O-])[O-]
- ceramide 1-phosphate(2-) (MNXM1563939; vmhM:crmp_hs), C19H35NO6P*, charge -2, SMILES [*]C(=O)N[C@@H](COP(=O)([O-])[O-])[C@H](O)/C=C/CCCCCCCCCCCCC
- H2O (WATER; mnx:WATER), H2O, charge 0, SMILES [H]O[H]

The same reaction in each source database:
- VMH HMR_0767: Water + ceramide 1-phosphate(2-) => hydrogenphosphate + N-acylsphingosine
